2-nitrobenzoate degradation II

Organisms with evidence: Pseudomonas fluorescens, Burkholderia cepacia, Acinetobacter
Source: MetaCyc
The source copy stores no step order; order and directions below are inferred from shared metabolites.

Steps:
1. 2 H+ + 2-nitrobenzoate + 2 NADPH => 2-hydroxylaminobenzoate + 2 NADP+ + H2O (RXN-8847)
   enzyme: 2-nitrobenzoate nitroreductase [Pseudomonas fluorescens], encoded by nbaA (A4UVY1); cofactors: FMN; activated by Fe2+ (allosteric), Mn2+ (allosteric)
   enzyme: 2-nitrobenzoate nitroreductase, gene not recorded
2. 2-hydroxylaminobenzoate + NAD(P)H + H+ => anthranilate + H2O + NAD(P)+ (RXN-8848)
   enzyme: 2-hydroxylaminobenzoate reductase, gene not recorded
3. anthranilate + oxygen + NAD(P)H + 3 H+ => catechol + CO2 + ammonium + NAD(P)+ (EC 1.14.12.1; 1.14.12.1-RXN)
   enzyme: anthranilate dioxygenase [Burkholderia cepacia], encoded by andAa (Q84BZ0) + andAb (Q84BZ1) + andAd (Q84BZ2) + andAc (Q84BZ3); cofactors: a Rieske [2Fe-2S] iron-sulfur cluster
   enzyme: anthranilate dioxygenase [Acinetobacter], encoded by antB (ACIAD2670) + antA (ACIAD2669) + antC (ACIAD2671); cofactors: FAD, Fe2+, an iron-sulfur cluster
   enzyme: anthranilate dioxygenase, gene not recorded

Genes (8): nbaA, andAa, andAb, andAd, andAc, antB, antA, antC

Identifier: PWY-5648
Pathway class: 2-Nitrobenzoate Degradation
Expected taxonomic range: Bacteria
